EC 1.2.7.10: oxalate oxidoreductase (BRENDA)
Reaction: oxalate + oxidized ferredoxin = 2 CO2 + reduced ferredoxin
Class: Oxidoreductases > Acting on the aldehyde or oxo group of donors > With an iron-sulfur protein as acceptor
Synonyms: OOR
MetaCyc pathways: oxalate degradation I

Protein:
- Moorella thermoacetica [Daniel 2004, Pierce 2010]
- Moth_1592 (Q2RI41); Moorella thermoacetica [Gibson 2015]
- Moth_1592 (Q2RI41), Moth_1591 (Q2RI42), Moth_1593 (Q2RI40) (Q2RI41 i.e. subunit alpha, Q2RI42 i.e. subunit beta, Q2RI40 i.e. subunit delta); Moorella thermoacetica [Pierce 2017]

Natural substrates and products:
- oxalate + oxidized ferredoxin => CO2 + reduced ferredoxin; Moorella thermoacetica [Gibson 2015]

Substrates and products:
- OOR does not use formate, coenzyme A, ATP, NAD+, and NADP+ and as a substrate; Moorella thermoacetica [Pierce 2010]
- cell extracts also catalyze the formate-dependent reduction of NADP+, oxalate-dependent reduction of NADP+ is negligible. Oxalate- or formate-dependent reduction of NAD+ is not observed; Moorella thermoacetica [Daniel 2004]
- 2-oxobutyrate + methyl viologen -> ?; Moorella thermoacetica [Pierce 2010]
- 2-oxoglutarate + H2O + methyl viologen -> ?; Moorella thermoacetica [Pierce 2010]
- 2-oxovalerate + H2O + methyl viologen -> ? (very low activity); Moorella thermoacetica [Pierce 2010]
- glyoxylate + methyl viologen -> ?; Moorella thermoacetica [Pierce 2010]
- oxalate + benzyl viologen -> CO2 + reduced benzyl viologen; Moorella thermoacetica [Daniel 2004]
- oxalate + cytochrome c -> CO2 + reduced cytochrome c (cytochrome c is the best electron acceptor); Moorella thermoacetica [Pierce 2010]
- oxalate + FAD -> CO2 + FADH2; Moorella thermoacetica [Pierce 2010]
- oxalate + ferredoxin -> CO2 + reduced ferredoxin (oxalate is the best substrate); Moorella thermoacetica [Pierce 2010]
- oxalate + FMN -> CO2 + FMNH2; Moorella thermoacetica [Pierce 2010]
- oxalate + methyl viologen -> 2 CO2 + reduced methyl viologen; Moorella thermoacetica [Pierce 2017]
- oxalate + methyl viologen -> CO2 + reduced methyl viologen; Moorella thermoacetica [Pierce 2010]
- oxalate + metronidazole -> CO2 + reduced metronidazole; Moorella thermoacetica [Pierce 2010]
- oxaloacetate + H2O + methyl viologen -> ?; Moorella thermoacetica [Pierce 2010]
- pyruvate + methyl viologen -> ?; Moorella thermoacetica [Pierce 2010]

Cofactors:
- 4Fe-4S-center (the enzyme contains three [Fe4S4] clusters); Moorella thermoacetica [Pierce 2010]
- [4Fe-4S]-center; Moorella thermoacetica [Gibson 2015]
- thiamine diphosphate; Moorella thermoacetica [Gibson 2015]
- thiamine diphosphate (dependent on); Moorella thermoacetica [Pierce 2010]

Metals and ions:
- Fe2+ (the enzyme contains 14 mol iron per mol protein); Moorella thermoacetica [Pierce 2010]
- Mg2+ (the enzyme contains 0.8 mol Mg2+ per mol protein); Moorella thermoacetica [Pierce 2010]

Activators (+):
- addition of CoA, acetyl-CoA, or succinyl-CoA to the assay has a minimal effect on the oxalate-dependent reduction of benzyl viologen; Moorella thermoacetica [Daniel 2004]

KM:
- 0.058 mM for oxalate (in 50 mM Tris-HCl, 2 mM dithiothreitol, pH 7.9, at 25°C); Moorella thermoacetica [Pierce 2010]

kcat:
- 0.09 s-1 for oxalate (in 50 mM Tris-HCl, 2 mM dithiothreitol, pH 7.9, at 25°C); Moorella thermoacetica [Pierce 2010]

Specific activity:
- 0.03 µmol/min/mg (enzyme from glucose-grown cells, at pH 7.9 and 55°C); Moorella thermoacetica [Pierce 2010]
- 0.4 µmol/min/mg (enzyme from oxalate-grown cells, at pH 7.9 and 55°C); Moorella thermoacetica [Pierce 2010]
- 0.6 µmol/min/mg (using benzyl viologen as a cosubstrate, in 50 mM Tris-HCl (pH 8.5), at 37°C); Moorella thermoacetica [Daniel 2004]

Function:
- physiological function (CoA has no effect on catalysis by OOR. OOR binds pyruvate and catalyzes decarboxylation to form the same hydroxyethylidine-thiamine diphosphate intermediate and one-electron transfer to generate the hydroxyethylidine-thiamine diphosphate radical as does pyruvate:ferredoxin oxidoreductase, EC 1.2.7.1. In OOR, this intermediate remains stranded at the active site as a covalent inhibitor. OOR generates an oxalate-derived adduct with thiamine diphosphate (oxalyl-TPP) that undergoes decarboxylation and one-electron transfer to form a radical intermediate remaining bound to thiamine diphosphate); Moorella thermoacetica [Pierce 2017]

Source tissue:
- culture condition:glucose-grown cell; Moorella thermoacetica [Daniel 2004, Pierce 2010]
- culture condition:oxalate-grown cell; Moorella thermoacetica [Daniel 2004, Pierce 2010]

Subunits:
- heterotrimer (1 * 34200 + 1 * 33900 + 1 * 43700, the active protein consists of three peptides with estimated sizes of 34200, 339000, and 43700 Da, calculated from amino acid sequence); Moorella thermoacetica [Pierce 2010]
- heterotrimer (1 * 36000 + 1 * 43000 + 1 * 32000, the active protein consists of three peptides in 1:0.8:1 stoichiometry, with estimated sizes of 36000, 43000, and 32000 Da, SDS-PAGE, SDS-PAGE); Moorella thermoacetica [Pierce 2010]

Molecular weight:
- 226900 Da (analytical ultracentrifugation); Moorella thermoacetica [Pierce 2010]
- 236000 Da (gel filtration); Moorella thermoacetica [Pierce 2010]
- 243000 Da (native PAGE); Moorella thermoacetica [Pierce 2010]
- 32000 Da (1 * 36000 + 1 * 43000 + 1 * 32000, the active protein consists of three peptides in 1:0.8:1 stoichiometry, with estimated sizes of 36000, 43000, and 32000 Da, SDS-PAGE, SDS-PAGE); Moorella thermoacetica [Pierce 2010]
- 33900 Da (1 * 34200 + 1 * 33900 + 1 * 43700, the active protein consists of three peptides with estimated sizes of 34200, 339000, and 43700 Da, calculated from amino acid sequence); Moorella thermoacetica [Pierce 2010]
- 34200 Da (1 * 34200 + 1 * 33900 + 1 * 43700, the active protein consists of three peptides with estimated sizes of 34200, 339000, and 43700 Da, calculated from amino acid sequence); Moorella thermoacetica [Pierce 2010]
- 36000 Da (1 * 36000 + 1 * 43000 + 1 * 32000, the active protein consists of three peptides in 1:0.8:1 stoichiometry, with estimated sizes of 36000, 43000, and 32000 Da, SDS-PAGE, SDS-PAGE); Moorella thermoacetica [Pierce 2010]
- 43000 Da (1 * 36000 + 1 * 43000 + 1 * 32000, the active protein consists of three peptides in 1:0.8:1 stoichiometry, with estimated sizes of 36000, 43000, and 32000 Da, SDS-PAGE, SDS-PAGE); Moorella thermoacetica [Pierce 2010]
- 43700 Da (1 * 34200 + 1 * 33900 + 1 * 43700, the active protein consists of three peptides with estimated sizes of 34200, 339000, and 43700 Da, calculated from amino acid sequence); Moorella thermoacetica [Pierce 2010]

pH optimum:
- 8.7; Moorella thermoacetica [Pierce 2010]

Crystal structure:
- hanging drop vapor diffusion method, using 8-11% (w/v) PEG 3000 and 3-4% (w/v) Tacsimate (pH 7.0); Moorella thermoacetica [Gibson 2015]

Purification:
- DEAE-cellulose column chromatography, red agarose column chromatography, phenyl-Sepharose column chromatography, and Q-Sepharose column chromatography; Moorella thermoacetica [Pierce 2010]

Names used:
- Moth_1591 (gene name, subunit beta); Moorella thermoacetica [Pierce 2017]
- Moth_1592 (gene name, subunit alpha); Moorella thermoacetica [Pierce 2017]
- Moth_1593 (gene name, subunit delta); Moorella thermoacetica [Pierce 2017]
- OOR; Moorella thermoacetica [Pierce 2010, Gibson 2015, Pierce 2017]

References:
[Daniel 2004] Daniel, S.; Pilsl, C.; Drake, H. Oxalate metabolism by the acetogenic bacterium Moorella thermoacetica (2004), FEMS Microbiol. Lett., 231, 39-43.
[Pierce 2010] Pierce, E.; Becker, D.F.; Ragsdale, S.W. Identification and characterization of oxalate oxidoreductase, a novel thiamine pyrophosphate-dependent 2-oxoacid oxidoreductase that enables anaerobic growth on oxalate (2010), J. Biol. Chem., 285, 40515-40524.
[Gibson 2015] Gibson, M.I.; Brignole, E.J.; Pierce, E.; Can, M.; Ragsdale, S.W.; Drennan, C.L. The structure of an oxalate oxidoreductase provides insight into microbial 2-oxoacid metabolism (2015), Biochemistry, 54, 4112-4120.
[Pierce 2017] Pierce, E.; Mansoorabadi, S.O.; Can, M.; Reed, G.H.; Ragsdale, S.W. Properties of intermediates in the catalytic cycle of oxalate oxidoreductase and its suicide inactivation by pyruvate (2017), Biochemistry, 56, 2824-2835 .